EC 2.7.13.3: histidine kinase (BRENDA) (part 3 of 16)
Variants in Escherichia coli: L152F/S600I (level of activity at pH 7 is very similar to that of EvgS S600I and mutant is inducible at pH 5.6) [Sen 2017]; His226 is required for induction and is structurally colocated with Pro522 at the top of the predicted transmembrane helix. The constitutive mutations in the PAS domain can be further activated by low external pH. Expression of the cytoplasmic part of the protein alone also gives constitutive activation, which is lost if the constitutive PAS mutations are present. The cytoplasmic part shows pH-dependent dimer formation in vitro [Sen 2017]; P522A/S600I (level of activity at pH 7 is very similar to that of EvgS S600I and mutant is inducible at pH 5.6) [Sen 2017]; S600I (mutation in cytoplasmic PAS domain, renders EvgS constitutively active at pH 7) [Sen 2017]; H248A (mutation abrogates autophosphorylation by disrupting the phosphorylation site in the DHp domain) [Bouillet 2020]; H248A/N356K (mutation abrogates autophosphorylation) [Bouillet 2020]; engineering of covalent dimers of the cytoplasmic domains of CpxA which provide a robust experimental system for investigating cooperativity in histidine kinase autophosphorylation [Bouillet 2020]; N356K (mutation abrogates autophosphorylation by disrupting the ATP-binding site in the CA domain) [Bouillet 2020]
Subunits in Escherichia coli: x * 102452, calculation from nucleotide sequence [Nagasawa 1992]; x * 50000 [Comeau 1985]; x * 52000 [Weber 1988]; x * 49666 [Makino 1986]; x * 49772, calculation from nucleotide sequence [Drury 1988]; x * 67275, calculation from nucleotide sequence [Nohno 1989]; x * 99000 [Walderhaug 1992]; x * 55290 [Kasahara 1992]; the periplasmic region of histidine kinase EnvZ(Ala38-Arg162) forms a dimer in solution [Khorchid 2005]; dimer [Cai 2003]; NMR structure analysis, localization and structural model, detailed overview [Etzkorn 2008]; dimer (the isolated TorS sensor domain dimerizes in solution) [Moore 2009]; dimer (SDS-PAGE) [Filippou 2008]; monomer (gel filtration) [Cheung 2009b]; dimer (the overall structure of Ag(I)-CusS(39-187) is a mixed alpha/beta fold with a PAS-like topology. The central five-stranded anti-parallel beta-sheet is flanked by alpha-helices on either side. The structure begins with a long N-terminal alpha-helix and ends with a short C-terminal alpha-helix that both lie on the same side of the sheet, The structure of the periplasmic sensor domain of the histidine kinase CusS shows unusual metal ion coordination at the dimeric interface, enzyme CusS forms a homodimer with four Ag(I) binding sites per dimeric complex. Metal-induced dimerization results in increases in kinase activity in the cytoplasmic domains of CusS. There are four Ag(I)-CusS(39-187) molecules in the asymmetric unit that interact to form two homodimers) [Affandi 2016]; dimer (periplasmic sensor domain of CusS directly interacts with Ag(I) ions and undergoes a conformational change upon metal binding. Metal binding also enhances the tendency of the domain to dimerize) [Gudipaty 2014]; CusS is predicted to be a canonical histidine kinase with a periplasmic sensor domain connected by transmembrane helices to the catalytic cytoplasmic domains [Gudipaty 2014]; EvgS is a hybrid histidine kinase composed of a histidine kinase domain, receiver domain, and Hpt transmitter domain. EvgS has a large periplasmic sensor region consisting of two tandem bacterial periplasmic solute-binding protein (PBPb) domains at its N-terminus. The periplasmic sensor region of EvgS is necessary for EvgS activation, and Leu152, located within the first PBPb domain, is involved in the activation. Alkali metals are perceived at the periplasmic sensor region, whereas the cytoplasmic linker domain, connecting the transmembrane region and the histidine kinase domain, is required for low-pH perception [Eguchi 2014]
Molecular weight in Escherichia coli: 102452 Da (x * 102452, calculation from nucleotide sequence) [Nagasawa 1992]; 50000 Da (x * 50000) [Comeau 1985]; 52000 Da (x * 52000) [Weber 1988]; 49666 Da (x * 49666) [Makino 1986]; 49772 Da (x * 49772, calculation from nucleotide sequence) [Drury 1988]; 67275 Da (x * 67275, calculation from nucleotide sequence) [Nohno 1989]; 99000 Da (x * 99000) [Walderhaug 1992]; 55290 Da (x * 55290) [Kasahara 1992]; 75000 Da (gel filtration) [Moore 2009]; CusSs samples for analytical ultracentrifugation experiments are prepared by dialysis against 5fold molar excesses of AgNO3, ZnCl2 or NiCl2 [Gudipaty 2014]
Crystal structure in Escherichia coli: crystal structure at 2.0 A resolution of the complex of the Escherichia coli chemotaxis response regulator CheY and the phosphoacceptor-binding domain P2 of the kinase CheA [McEvoy 1998]; crystal structure, at 2.95 A resolution, of the response regulator of bacterial chemotaxis, CheY, bound to the recognition domain from its cognate histidine kinase, CheA [Welch 1998]; crystallization of a complex between a novel C-terminal transmitter, HPt domain, of the anaerobic sensor kinase ArcB and the chemotaxis response regulator CheY [Kato 1998]; crystal structure of the C-terminal HPt domain of ArcB [Kato 1997]; crystal structure of the histidine-containing phosphotransfer domain [Kato 1999]; hanging drop vapor diffusion method, at 4°C against a buffer containing 5%10% (v/v) 1-4 butanediol, 0.1 M Na-aetate (pH 5.5), 25100 mM NH4SO4 [Moore 2009]; free and in complex with nitrate, hanging drop vapor diffusion method, using 0.1 M Tris-HCl (pH 8.5) and 2 M NH4H2PO4 at 4°C (enzyme in complex with nitrate) or using 23% (w/v) polyethylene glycol 3350, 1% (v/v) isopropanol, and 0.1 M HEPES (pH 7.5) at 4°C (free apo-enzyme) [Cheung 2009b]; purified recombinant Ag(I)-bound periplasmic sensor domain, Ag(I)-CusS(39-187), sitting drop vapor diffusion method, mixing of 200 nl of 7-8 mg/ml protein in 25 mM MES, pH 6.0, with 200 nl of precipitant solution containing 100 mM Tris-HCl, pH 8.5, 200 mM ammonium acetate, and 25% PEG 3350, 4°C, equilibration against 1 ml precipitant solution, method optimization, X-ray diffraction structure determination and analysis, single anomalous diffraction (SAD) method at 2.15 A resolution. There are four Ag(I)-CusS(39-187) molecules in the asymmetric unit that interact to form two homodimers [Affandi 2016]; recombinant chimeric protein formed by the EnvZ catalytic domain with the HAMP domain of the Archaeoglobus fulgidus Af1503 receptor, with or without the point mutation A291F, sitting drop vapor diffusion method, mixing of 400 nl of 2 and 20 mg/mlprotein, respectively, in 30 mM MOPS, pH 7.0 and 50 mM NaCl, for the wild-type construct and in a buffer containing 20 mM MOPS, pH 7.0 and 100 mM NaCl for the A291F mutant, with 400 nl of reservoir solution and equilibration against 0.05 mL reservoir solution, containing 0.1 M MMT buffer, pH 4.0, and 25% (w/v) PEG 1500 for the wild-type fusion and 0.2 M lithium acetate and 20% w/v PEG 3350 for the A291F variant, 22°C, X-ray diffraction tructure determination and analysis. The structure shows a putatively active conformation of the catalytic domain, molecular replacement [Ferris 2014]
Crystal structure in Escherichia coli: EvgS has a large periplasmic domain and a cytoplasmic PAS domain in addition to phospho-acceptor, histidine kinase and dimerization, internal receiver, and phosphotransfer domains. Homology modeling of the periplasmic region of EvgS leads to a model in which EvgS senses both external and internal pH and is activated by a shift from a tight inactive to a weak active dimer [Sen 2017]; structures of CpxA trapped as a hemi-phosphorylated dimer, and of the receiver domain from the response regulator partner, CpxR. The autophosphorylation of a histidine residue and the subsequent phosphoryl transfer to its response regulator CpxR can occur simultaneously, one in each protomer of the asymmetric CpxA dimer. The autokinase activity increases in the presence of phosphotransfer-impaired CpxR. In an allosteric switching mechanism, CpxR binding to one CpxA protomer may trigger autophosphorylation in the second protomer [Mechaly 2017]
Cloning in Escherichia coli: overexpression of a 36-kDa truncated EnvZ protein, Glu106 to Gly450, that forms inclusion bodies in the cell [Roberts 1994]; phoP-phoQ operon cloned and expressed in Escherichia coli [Kasahara 1992]; expression of the periplasmic domain of histidine kinase EnvZ(Ala38-Arg162) in Escherichia coli [Khorchid 2005]; mutant enzymes cloned and expressed in Escherichia coli strain BL21(DE3) [Qin 2003]; cytoplasmic expression of TorSS as a fusion protein, containing a hexahistidine tag on the N-terminus separated by a separated by a thrombin protease recognition sequence, in Escherichia coli BL21(DE3) cells [Moore 2009]; expressed in Escherichia coli BL21(DE3) cells [Filippou 2008, Cheung 2009b]; recombinant expression of His6-tagged wild-type and mutant enzymes in Escherichia coli. The expression of CusS from a plasmid does not result in the same growth phenotype on copper-containing media as the strain that expresses chromosomal CusS [Affandi 2016]; gene cusS, recombinant expression of the enzyme's periplasmic domain from pTXB3CusSs plasmid, encoding CusS amino acids 39-187 with a chitin binding domain (CBD) affinity tag, in Escherichia coli strain BL21(DE3) [Gudipaty 2014]
Purification in Escherichia coli: recombinant periplasmic domain of histidine kinase EnvZ(Ala38-Arg162) [Khorchid 2005]; HiTrap Ni2+-chelating column chromatography, Mono Q column chromatography, and Superdex 75 gel filtration [Moore 2009]; IMAC and Ni2+-NTA agarose column chromatography [Filippou 2008]; Ni2+-affinity column chromatography, MonoQ column chromatography, glutathione Sepharose column chromatography, Superdex 200 gel filtration, and Superdex 75 gel filtration [Cheung 2009b]; recombinant CBD-tagged enzyme from Escherichia coli strain BL21(DE3) by chitin affinity chromatography with DTT thiol-induced cleavage and gel filtration to over 95% purity [Gudipaty 2014]
Renaturation in Escherichia coli: protein refolding is achieved by dialysis in storage buffer (50 mM Tris-HCl pH 7.6, 0.5 mM dithiothreitol, 50% (v/v) glycerol) containing 0.01% (v/v) Triton X-100 [Filippou 2008]
Application in Escherichia coli: 15 of the 30 known Escherichia coli histidine kinases contain a single HAMP domain, has an important role in signal transduction [Khorchid 2006]
Names used in Escherichia coli: osmolarity sensor protein envZ [Roberts 1994, Welch 2002, Comeau 1985, Forst 1987, Jin 2002, Kanamaru 1990, Mizuno 1982, Tanaka 1998, Tokishita 1992, Tomomori 1999, Blattner 1997]; sensor protein barA [Pernestig 2003, Nagasawa 1992, Pernestig 2001, Suzuki 2002, Welch 2002, Yamamoto 1997a, Perna 2001, Hayashi 2001, Blattner 1997]; BarA protein [Nagasawa 1992]; aerobic respiration control sensor protein arcB [Welch 2002, Jin 2002, Georgellis 1998, Georgellis 1997, Iuchi 1990, Kato 1998, Kato 1997, Kato 1999, Kwon 2000, Perna 2001, Hayashi 2001, Blattner 1997]; chemotaxis protein cheA [Welch 2002, Kofoid 1991, McEvoy 1998, McEvoy 1996, McNally 1991, Mutoh 1986, Oosawa 1988, Welch 1998, Zhou 1997, Zhou 1996a, Blattner 1997, Itoh 1996]; nitrate/nitrite sensor protein narQ [Welch 2002, Yamamoto 1997a, Chiang 1992, Rabin 1992, Blattner 1997]; nitrate/nitrite sensor protein narX [Welch 2002, Jin 2002, Nohno 1989, Noji 1989, Stewart 1989, Perna 2001, Hayashi 2001, Blattner 1997, Oshima 1996]; nitrogen regulation protein NR(II) [Welch 2002, Jin 2002, Miranda-Rios 1987, Ninfa 1991, Plunkett 1993, Rocha 1985, Ueno-Nishio 1984, Perna 2001, Hayashi 2001]; phosphate regulon sensor protein phoR [Welch 2002, Makino 1986, Scholten 1993, Yamada 1990, Blattner 1997]; sensor kinase cusS [Welch 2002, Munson 2000, Blattner 1997, Oshima 1996]; sensor kinase dpiB [Welch 2002]; sensor protein atoS [Welch 2002, Canellakis 1993, Blattner 1997, Itoh 1996]; sensor protein baeS [Welch 2002, Nagasawa 1993, Blattner 1997, Itoh 1996]; sensor protein basS/pmrB [Welch 2002, Burland 1995, Nagasawa 1993]; sensor protein cpxA [Welch 2002, Plunkett 1993, Albin 1986, Rainwater 1990, Weber 1988, Perna 2001, Hayashi 2001]; sensor protein creC [Welch 2002, Amemura 1990, Amemura 1986, Burland 1995, Drury 1988]; sensor protein dcuS [Welch 2002, Burland 1995, Stoker 1989, Golby 1999, Janausch 2002, Zientz 1998, Perna 2001]; sensor protein evgS precursor [Welch 2002, Yamamoto 1997a, Perraud 1998, Kato 2000, Utsumi 1992, Utsumi 1994, Perna 2001, Hayashi 2001, Blattner 1997]; sensor protein kdpD [Welch 2002, Walderhaug 1992, Zimmann 1995, Blattner 1997, Oshima 1996]; sensor protein phoQ [Welch 2002, Kasahara 1992, Blattner 1997, Oshima 1996]; sensor protein qseC [Welch 2002, Sperandio 2002, Perna 2001, Hayashi 2001, Blattner 1997]; sensor protein rcsC [Welch 2002]; sensor protein rstB [Welch 2002, Aiba 1996, Hill 1989, Roecklein 1991, Roecklein 1992, Blattner 1997]; sensor protein torS [Welch 2002, Burland 1995, Ansaldi 2001, Jourlin 1997, Jourlin 1996, Simon 1994, Perna 2001, Hayashi 2001, Blattner 1997]

References:
[Roberts 1994] Roberts, D.L.; Bennett, D.W.; Forst, S.A. Identification of the site of phosphorylation on the osmosensor, EnvZ, of Escherichia coli (1994), J. Biol. Chem., 269, 8728-8733.
[Pernestig 2003] Pernestig, A.K.; Georgellis, D.; Romeo, T.; Suzuki, K.; Tomenius, H.; Normark, S.; Melefors, O. The Escherichia coli BarA-UvrY two-component system is needed for efficient switching between glycolytic and gluconeogenic carbon sources (2003), J. Bacteriol., 185, 843-853.
[Nagasawa 1992] Nagasawa, S.; Tokishita, S.; Aiba, H.; Mizuno, T. A novel sensor-regulator protein that belongs to the homologous family of signal-transduction proteins involved in adaptive responses in Escherichia coli (1992), Mol. Microbiol., 6, 799-807.
[Pernestig 2001] Pernestig, A.K.; Melefors, O.; Georgellis, D. Identification of UvrY as the cognate response regulator for the BarA sensor kinase in Escherichia coli (2001), J. Biol. Chem., 276, 225-231.
[Suzuki 2002] Suzuki, K.; Wang, X.; Weilbacher, T.; Pernestig, A.K.; Melefors, O.; Georgellis, D.; Babitzke, P.; Romeo, T. Regulatory circuitry of the CsrA/CsrB and BarA/UvrY systems of Escherichia coli (2002), J. Bacteriol., 184, 5130-5140.
[Welch 2002] Welch, R.A.; Burland, V.; Plunkett, G.III; Redford, P.; Roesch, P.; Rasko, D.; Buckles, E.L.; Liou, S.R.; Boutin, A.; Hackett, J.; Stroud, D.; Mayhew, G.F.; Rose, D.J.; Zhou, S.; Schwartz, D.C.; Perna, N.T.; Mobley, H.L.T.; Donnenberg, M.S.; Blattner, F.R. Extensive mosaic structure revealed by the complete genome sequence of uropathogenic Escherichia coli (2002), Proc. Natl. Acad. Sci. USA, 99, 17020-17024.
[Yamamoto 1997a] Yamamoto, Y.; Aiba, H.; Baba, T.; Hayashi, K.; et al. Construction of a contiguous 874-kb sequence of the Escherichia coli -K12 genome corresponding to 50.0-68.8 min on the linkage map and analysis of its sequence features (1997), DNA Res., 4, 91-113.
[Comeau 1985] Comeau, D.E.; Ikenaka, K.; Tsung, K.L.; Inouye, M. Primary characterization of the protein products of the Escherichia coli ompB locus: structure and regulation of synthesis of the OmpR and EnvZ proteins (1985), J. Bacteriol., 164, 578-584.
[Forst 1987] Forst, S.; Comeau, D.; Norioka, S.; Inouye, M. Localization and membrane topology of EnvZ, a protein involved in osmoregulation of OmpF and OmpC in Escherichia coli (1987), J. Biol. Chem., 262, 16433-16438.
[Jin 2002] Jin, Q.; Yuan, Z.; Xu, J.; Wang, Y.; et al. Genome sequence of Shigella flexneri 2a: insights into pathogenicity through comparison with genomes of Escherichia coli K12 and O157 (2002), Nucleic Acids Res., 30, 4432-4441.
[Kanamaru 1990] Kanamaru, K.; Aiba, H.; Mizuno, T. Transmembrane signal transduction and osmoregulation in Escherichia coli: I. Analysis by site-directed mutagenesis of the amino acid residues involved in phosphotransfer between the two regulatory components, EnvZ and OmpR (1990), J. Biochem., 108, 483-487.
[Mizuno 1982] Mizuno, T.; Wurtzel, E.T.; Inouye, M. Osmoregulation of gene expression. II. DNA sequence of the envZ gene of the ompB operon of Escherichia coli and characterization of its gene product (1982), J. Biol. Chem., 257, 13692-13698.
[Tanaka 1998] Tanaka, T.; Saha, S.K.; Tomomori, C.; Ishima, R.; et al. NMR structure of the histidine kinase domain of the E. coli osmosensor EnvZ (1998), Nature, 396, 88-92.
[Tokishita 1992] Tokishita, S.; Kojima, A.; Mizuno, T. Transmembrane signal transduction and osmoregulation in Escherichia coli: functional importance of the transmembrane regions of membrane-located protein kinase, EnvZ (1992), J. Biochem., 111, 707-713.
[Tomomori 1999] Tomomori, C.; Tanaka, T.; Dutta, R.; Park, H.; et al. Solution structure of the homodimeric core domain of Escherichia coli histidine kinase EnvZ (1999), Nat. Struct. Biol., 6, 729-734.
[Miranda-Rios 1987] Miranda-Rios, J.; Sanchez-Pescador, R.; Urdea, M.; Covarrubias, A.A. The complete nucleotide sequence of the glnALG operon of Escherichia coli K12 (1987), Nucleic Acids Res., 15, 2757-2770.
[Ninfa 1991] Ninfa, A.J.; Bennett, R.L. Identification of the site of autophosphorylation of the bacterial protein kinase/phosphatase NRII (1991), J. Biol. Chem., 266, 6888-6893.
[Plunkett 1993] Plunkett, G.3rd; Burland, V.; Daniels, D.L.; Blattner, F.R. Analysis of the Escherichia coli genome. III. DNA sequence of the region from 87.2 to 89.2 minutes (1993), Nucleic Acids Res., 21, 3391-3398.
[Rocha 1985] Rocha, M.; Vazquez, M.; Garciarrubio, A.; Covarrubias, A.A. Nucleotide sequence of the glnA-glnL intercistronic region of Escherichia coli (1985), Gene, 37, 91-99.
[Ueno-Nishio 1984] Ueno-Nishio, S.; Mango, S.; Reitzer, L.J.; Magasanik, B. Identification and regulation of the glnL operator-promoter of the complex glnALG operon of Escherichia coli (1984), J. Bacteriol., 160, 379-384.
[Kofoid 1991] Kofoid, E.C.; Parkinson, J.S. Tandem translation starts in the cheA locus of Escherichia coli (1991), J. Bacteriol., 173, 2116-2119.
[McEvoy 1998] McEvoy, M.M.; Hausrath, A.C.; Randolph, G.B.; Remington, S.J.; Dahlquist, F.W. Two binding modes reveal flexibility in kinase/response regulator interactions in the bacterial chemotaxis pathway (1998), Proc. Natl. Acad. Sci. USA, 95, 7333-7338.
[McEvoy 1996] McEvoy, M.M.; Muhandiram, D.R.; Kay, L.E.; Dahlquist, F.W. Structure and dynamics of a CheY-binding domain of the chemotaxis kinase CheA determined by nuclear magnetic resonance spectroscopy (1996), Biochemistry, 35, 5633-5640.
[McNally 1991] McNally, D.F.; Matsumura, P. Bacterial chemotaxis signaling complexes: formation of a CheA/CheW complex enhances autophosphorylation and affinity for CheY (1991), Proc. Natl. Acad. Sci. USA, 88, 6269-6273.
[Mutoh 1986] Mutoh, N.; Simon, M.I. Nucleotide sequence corresponding to five chemotaxis genes in Escherichia coli (1986), J. Bacteriol., 165, 161-166.
[Oosawa 1988] Oosawa, K.; Hess, J.F.; Simon, M.I. Mutants defective in bacterial chemotaxis show modified protein phosphorylation (1988), Cell, 53, 89-96.
[Welch 1998] Welch, M.; Chinardet, N.; Mourey, L.; Birck, C.; Samama, J.P. Structure of the CheY-binding domain of histidine kinase CheA in complex with CheY (1998), Nat. Struct. Biol., 5, 25-29.
[Zhou 1997] Zhou, H.; Dahlquist, F.W. Phosphotransfer site of the chemotaxis-specific protein kinase CheA as revealed by NMR (1997), Biochemistry, 36, 699-710.
[Zhou 1996a] Zhou, H.; McEvoy, M.M.; Lowry, D.F.; Swanson, R.V.; Simon, M.I.; Dahlquist, F.W. Phosphotransfer and CheY-binding domains of the histidine autokinase CheA are joined by a flexible linker (1996), Biochemistry, 35, 433-443.
[Albin 1986] Albin, R.; Weber, R.; Silverman, P.M. The Cpx proteins of Escherichia coli K12. Immunologic detection of the chromosomal cpxA gene product (1986), J. Biol. Chem., 261, 4698-4705.
[Rainwater 1990] Rainwater, S.; Silverman, P.M. The Cpx proteins of Escherichia coli K-12: evidence that cpxA, ecfB, ssd, and eup mutations all identify the same gene (1990), J. Bacteriol., 172, 2456-2461.
[Weber 1988] Weber, R.F.; Silverman, P.M. The cpx proteins of Escherichia coli K12. Structure of the cpxA polypeptide as an inner membrane component (1988), J. Mol. Biol., 203, 467-478.
[Makino 1986] Makino, K.; Shinagawa, H.; Amemura, M.; Nakata, A. Nucleotide sequence of the phoR gene, a regulatory gene for the phosphate regulon of Escherichia coli (1986), J. Mol. Biol., 192, 549-556.
[Scholten 1993] Scholten, M.; Tommassen, J. Topology of the PhoR protein of Escherichia coli and functional analysis of internal deletion mutants (1993), Mol. Microbiol., 8, 269-275.
[Yamada 1990] Yamada, M.; Makino, K.; Shinagawa, H.; Nakata, A. Regulation of the phosphate regulon of Escherichia coli: properties of phoR deletion mutants and subcellular localization of PhoR protein (1990), Mol. Gen. Genet., 220, 366-372.
[Amemura 1990] Amemura, M.; Makino, K.; Shinagawa, H.; Nakata, A. Cross talk to the phosphate regulon of Escherichia coli by PhoM protein: PhoM is a histidine protein kinase and catalyzes phosphorylation of PhoB and PhoM-open reading frame 2 (1990), J. Bacteriol., 172, 6300-6307.
[Amemura 1986] Amemura, M.; Makino, K.; Shinagawa, H.; Nakata, A. Nucleotide sequence of the phoM region of Escherichia coli: four open reading frames may constitute an operon (1986), J. Bacteriol., 168, 294-302.
[Burland 1995] Burland, V.; Plunkett, G.; Sofia, H.J.; Daniels, D.L.; Blattner, F.R. Analysis of the Escherichia coli genome VI: DNA sequence of the region from 92.8 through 100 minutes (1995), Nucleic Acids Res., 23, 2105-2119.
[Drury 1988] Drury, L.S.; Buxton, R.S. Identification and sequencing of the Escherichia coli cet gene which codes for an inner membrane protein, mutation of which causes tolerance to colicin E2 (1988), Mol. Microbiol., 2, 109-119.
[Nohno 1989] Nohno, T.; Noji, S.; Taniguchi, S.; Saito, T. The narX and narL genes encoding the nitrate-sensing regulators of Escherichia coli are homologous to a family of prokaryotic two-component regulatory genes (1989), Nucleic Acids Res., 17, 2947-2957.
[Noji 1989] Noji, S.; Nohno, T.; Saito, T.; Taniguchi, S. The narK gene product participates in nitrate transport induced in Escherichia coli nitrate-respiring cells (1989), FEBS Lett., 252, 139-143.
[Stewart 1989] Stewart, V.; Parales, J.Jr.; Merkel, S.M. Structure of genes narL and narX of the nar (nitrate reductase) locus in Escherichia coli K-12 (1989), J. Bacteriol., 171, 2229-2234.
[Stoker 1989] Stoker, K.; Reijnders, W.N.; Oltmann, L.F.; Stouthamer, A.H. Initial cloning and sequencing of hydHG, an operon homologous to ntrBC and regulating the labile hydrogenase activity in Escherichia coli K-12 (1989), J. Bacteriol., 171, 4448-4456.
[Perraud 1998] Perraud, A.L.; Kimmel, B.; Weiss, V.; Gross, R. Specificity of the BvgAS and EvgAS phosphorelay is mediated by the C-terminal HPt domains of the sensor proteins (1998), Mol. Microbiol., 27, 875-887.
[Aiba 1996] Aiba, H.; Baba, T.; Hayashi, K.; et al. A 570-kb DNA sequence of the Escherichia coli K-12 genome corresponding to the 28.0-40.1 min region on the linkage map (1996), DNA Res., 3, 363-377.
[Hill 1989] Hill, T.M.; Tecklenburg, M.L.; Pelletier, A.J.; Kuempel, P.L. Tus, the trans-acting gene required for termination of DNA replication in Escherichia coli, encodes a DNA-binding protein (1989), Proc. Natl. Acad. Sci. USA, 86, 1593-1597.
[Roecklein 1991] Roecklein, B.; Pelletier, A.; Kuempel, P. The tus gene of Escherichia coli: autoregulation, analysis of flanking sequences and identification of a complementary system in Salmonella typhimurium (1991), Res. Microbiol., 142, 169-175.
[Roecklein 1992] Roecklein, B.A.; Kuempel, P.L. In vivo characterization of tus gene expression in Escherichia coli (1992), Mol. Microbiol., 6, 1655-1661.
[Walderhaug 1992] Walderhaug, M.O.; Polarek, J.W.; Voelkner, P.; Daniel, J.M.; Hesse, J.E.; Altendorf, K.; Epstein, W. KdpD and KdpE, proteins that control expression of the kdpABC operon, are members of the two-component sensor-effector class of regulators (1992), J. Bacteriol., 174, 2152-2159.
[Zimmann 1995] Zimmann, P.; Puppe, W.; Altendorf, K. Membrane topology analysis of the sensor kinase KdpD of Escherichia coli (1995), J. Biol. Chem., 270, 28282-28288.
[Georgellis 1998] Georgellis, D.; Kwon, O.; De Wulf, P.; Lin, E.C. Signal decay through a reverse phosphorelay in the Arc two-component signal transduction system (1998), J. Biol. Chem., 273, 32864-32869.
[Georgellis 1997] Georgellis, D.; Lynch, A.S.; Lin, E.C. In vitro phosphorylation study of the arc two-component signal transduction system of Escherichia coli (1997), J. Bacteriol., 179, 5429-5435.
[Iuchi 1990] Iuchi, S.; Matsuda, Z.; Fujiwara, T.; Lin, E.C. The arcB gene of Escherichia coli encodes a sensor-regulator protein for anaerobic repression of the arc modulon (1990), Mol. Microbiol., 4, 715-727.
[Kato 1998] Kato, M.; Mizuno, T.; Hakoshima, T. Crystallization of a complex between a novel C-terminal transmitter, HPt domain, of the anaerobic sensor kinase ArcB and the chemotaxis response regulator CheY (1998), Acta Crystallogr. Sect. D, 54, 140-142.
[Kato 1997] Kato, M.; Mizuno, T.; Shimizu, T.; Hakoshima, T. Insights into multistep phosphorelay from the crystal structure of the C-terminal HPt domain of ArcB (1997), Cell, 88, 717-723.
[Kato 1999] Kato, M.; Mizuno, T.; Shimizu, T.; Hakoshima, T. Refined structure of the histidine-containing phosphotransfer (HPt) domain of the anaerobic sensor kinase ArcB from Escherichia coli at 1.57 A resolution (1999), Acta Crystallogr. Sect. D, 55, 1842-1849.
[Kwon 2000] Kwon, O.; Georgellis, D.; Lin, E.C. Phosphorelay as the sole physiological route of signal transmission by the arc two-component system of Escherichia coli (2000), J. Bacteriol., 182, 3858-3862.
[Kasahara 1992] Kasahara, M.; Nakata, A.; Shinagawa, H. Molecular analysis of the Escherichia coli phoP-phoQ operon (1992), J. Bacteriol., 174, 492-498.
[Chiang 1992] Chiang, R.C.; Cavicchioli, R.; Gunsalus, R.P. Identification and characterization of narQ, a second nitrate sensor for nitrate-dependent gene regulation in Escherichia coli (1992), Mol. Microbiol., 6, 1913-1923.
[Rabin 1992] Rabin, R.S.; Stewart, V. Either of two functionally redundant sensor proteins, NarX and NarQ, is sufficient for nitrate regulation in Escherichia coli K-12 (1992), Proc. Natl. Acad. Sci. USA, 89, 8419-8423.
[Nagasawa 1993] Nagasawa, S.; Ishige, K.; Mizuno, T. Novel members of the two-component signal transduction genes in Escherichia coli (1993), J. Biochem., 114, 350-357.
[Kato 2000] Kato, A.; Ohnishi, H.; Yamamoto, K.; Furuta, E.; Tanabe, H.; Utsumi, R. Transcription of emrKY is regulated by the EvgA-EvgS two-component system in Escherichia coli K-12 (2000), Biosci. Biotechnol. Biochem., 64, 1203-1209.
[Utsumi 1992] Utsumi, R.; Katayama, S.; Ikeda, M.; Igaki, S.; Nakagawa, H.; Miwa, A.; Taniguchi, M.; Noda, M. Cloning and sequence analysis of the evgAS genes involved in signal transduction of Escherichia coli K-12 (1992), Nucleic Acids Symp. Ser., 1992, 149-150.
[Utsumi 1994] Utsumi, R.; Katayama, S.; Taniguchi, M.; Horie, T.; Ikeda, M.; Igaki, S.; Nakagawa, H.; Miwa, A.; Tanabe, H.; Noda, M. Newly identified genes involved in the signal transduction of Escherichia coli K-12 (1994), Gene, 140, 73-77.
[Golby 1999] Golby, P.; Davies, S.; Kelly, D.J.; Guest, J.R.; Andrews, S.C. Identification and characterization of a two-component sensor-kinase and response-regulator system (DcuS-DcuR) controlling gene expression in response to C4-dicarboxylates in Escherichia coli (1999), J. Bacteriol., 181, 1238-1248.
[Janausch 2002] Janausch, I.G.; Garcia-Moreno, I.; Unden, G. Function of DcuS from Escherichia coli as a fumarate-stimulated histidine protein kinase in vitro (2002), J. Biol. Chem., 277, 39809-39814.
[Zientz 1998] Zientz, E.; Bongaerts, J.; Unden, G. Fumarate regulation of gene expression in Escherichia coli by the DcuSR (dcuSR genes) two-component regulatory system (1998), J. Bacteriol., 180, 5421-5425.
[Ansaldi 2001] Ansaldi, M.; Jourlin-Castelli, C.; Lepelletier, M.; Theraulaz, L.; Mejean, V. Rapid dephosphorylation of the TorR response regulator by the TorS unorthodox sensor in Escherichia coli (2001), J. Bacteriol., 183, 2691-2695.
[Jourlin 1997] Jourlin, C.; Ansaldi, M.; Mejean, V. Transphosphorylation of the TorR response regulator requires the three phosphorylation sites of the TorS unorthodox sensor in Escherichia coli (1997), J. Mol. Biol., 267, 770-777.
[Jourlin 1996] Jourlin, C.; Bengrine, A.; Chippaux, M.; Mejean, V. An unorthodox sensor protein (TorS) mediates the induction of the tor structural genes in response to trimethylamine N-oxide in Escherichia coli (1996), Mol. Microbiol., 20, 1297-1306.
[Simon 1994] Simon, G.; Mejean, V.; Jourlin, C.; Chippaux, M.; Pascal, M.C. The torR gene of Escherichia coli encodes a response regulator protein involved in the expression of the trimethylamine N-oxide reductase genes (1994), J. Bacteriol., 176, 5601-5606.
[Sperandio 2002] Sperandio, V.; Torres, A.G.; Kaper, J.B. Quorum sensing Escherichia coli regulators B and C (QseBC): a novel two-component regulatory system involved in the regulation of flagella and motility by quorum sensing in E. coli (2002), Mol. Microbiol., 43, 809-821.
[Munson 2000] Munson, G.P.; Lam, D.L.; Outten, F.W.; O'Halloran, T.V. Identification of a copper-responsive two-component system on the chromosome of Escherichia coli K-12 (2000), J. Bacteriol., 182, 5864-5871.
[Canellakis 1993] Canellakis, E.S.; Paterakis, A.A.; Huang, S.C.; Panagiotidis, C.A.; Kyriakidis, D.A. Identification, cloning, and nucleotide sequencing of the ornithine decarboxylase antizyme gene of Escherichia coli (1993), Proc. Natl. Acad. Sci. USA, 90, 7129-7133.
[Perna 2001] Perna, N.T.; Plunkett, G.; Burland, V.; Mau, B.; Glasner, J.D.; et al. Genome sequence of enterohaemorrhagic Escherichia coli O157:H7 (2001), Nature, 409, 529-533.
[Hayashi 2001] Hayashi, T.; Makino, K.; Ohnishi, M.; Kurokawa, K.; Ishii, K.; et al. Complete genome sequence of enterohemorrhagic Escherichia coli O157:H7 and genomic comparison with a laboratory strain K-12 (2001), DNA Res., 8, 11-22.
[Blattner 1997] Blattner, F.R.; Plunkett, G.; Bloch, C.A.; Perna, N.T.; et al. The complete genome sequence of Escherichia coli K-12 (1997), Science, 277, 1453-1474.
[Oshima 1996] Oshima, T.; Aiba, H.; Baba, T.; Fujita, K.; Hayashi, K.; Honjo, A.; et al. A 718-kb DNA sequence of the Escherichia coli K-12 genome corresponding to the 12.7-28.0 min region on the linkage map (1996), DNA Res., 3, 137-155.
[Itoh 1996] Itoh, T.; Aiba, H.; Baba, T.; Hayashi, K.; Inada, T.; Isono, K.; et al. A 460-kb DNA sequence of the Escherichia coli K-12 genome corresponding to the 40.1-50.0 min region on the linkage map (1996), DNA Res., 3, 379-392.
[Khorchid 2005] Khorchid, A.; Inouye, M.; Ikura, M. Structural characterization of Escherichia coli sensor histidine kinase EnvZ: the periplasmic C-terminal core domain is critical for homodimerization (2005), Biochem. J., 385, 255-264.
[Qin 2003] Qin, L.; Cai, S.; Zhu, Y.; Inouye, M. Cysteine-scanning analysis of the dimerization domain of EnvZ, an osmosensing histidine kinase (2003), J. Bacteriol., 185, 3429-3435.
[Cai 2003] Cai, S.J.; Khorchid, A.; Ikura, M.; Inouye, M. Probing catalytically essential domain orientation in histidine kinase EnvZ by targeted disulfide crosslinking (2003), J. Mol. Biol., 328, 409-418.
[Khorchid 2006] Khorchid, A.; Ikura, M. Bacterial histidine kinase as signal sensor and transducer (2006), Int. J. Biochem. Cell Biol., 38, 307-312.
[Etzkorn 2008] Etzkorn, M.; Kneuper, H.; Duennwald, P.; Vijayan, V.; Kraemer, J.; Griesinger, C.; Becker, S.; Unden, G.; Baldus, M. Plasticity of the PAS domain and a potential role for signal transduction in the histidine kinase DcuS (2008), Nat. Struct. Mol. Biol., 15, 1031-1039.
[Moore 2009] Moore, J.O.; Hendrickson, W.A. Structural analysis of sensor domains from the TMAO-responsive histidine kinase receptor TorS (2009), Structure, 17, 1195-1204.
[Filippou 2008] Filippou, P.S.; Kasemian, L.D.; Panagiotidis, C.A.; Kyriakidis, D.A. Functional characterization of the histidine kinase of the E. coli two-component signal transduction system AtoS-AtoC (2008), Biochim. Biophys. Acta, 1780, 1023-1031.
[Cheung 2009b] Cheung, J.; Hendrickson, W.A. Structural analysis of ligand stimulation of the histidine kinase NarX (2009), Structure, 17, 190-201.
[Affandi 2016] Affandi, T.; Issaian, A.V.; McEvoy, M.M. The structure of the periplasmic sensor domain of the histidine kinase CusS shows unusual metal ion coordination at the dimeric interface (2016), Biochemistry, 55, 5296-5306.
[Gudipaty 2014] Gudipaty, S.A.; McEvoy, M.M. The histidine kinase CusS senses silver ions through direct binding by its sensor domain (2014), Biochim. Biophys. Acta, 1844, 1656-1661.
[Eguchi 2014] Eguchi, Y.; Utsumi, R. Alkali metals in addition to acidic pH activate the EvgS histidine kinase sensor in Escherichia coli (2014), J. Bacteriol., 196, 3140-3149.
[Ferris 2014] Ferris, H.U.; Coles, M.; Lupas, A.N.; Hartmann, M.D. Crystallographic snapshot of the Escherichia coli EnvZ histidine kinase in an active conformation (2014), J. Struct. Biol., 186, 376-379.
[Sen 2017] Sen, H.; Aggarwal, N.; Ishionwu, C.; Hussain, N.; Parmar, C.; Jamshad, M.; Bavro, V.N.; Lund, P.A. Structural and functional analysis of the Escherichia coli acid-sensing histidine kinase EvgS (2017), J. Bacteriol., 199, e00310 .
[Bouillet 2020] Bouillet, S.; Wu, T.; Chen, S.; Stock, A.M.; Gao, R. Structural asymmetry does not indicate hemiphosphorylation in the bacterial histidine kinase CpxA (2020), J. Biol. Chem., 295, 8106-8117 .
[Mechaly 2017] Mechaly, A.E.; Soto Diaz, S.; Sassoon, N.; Buschiazzo, A.; Betton, J.M.; Alzari, P.M. Structural coupling between autokinase and phosphotransferase reactions in a bacterial histidine kinase (2017), Structure, 25, 939-944.e3 .